Reaction: UDP + 3-O-beta-D-glucoside digitoxigenin + H(+) = UDP-alpha-D-glucose + digitoxigenin
Mass and charge balanced.
Compounds:
- UDP (MNXM1102128; chebi:58223), C9H11N2O12P2, charge -3, SMILES O=C1C=CN([C@@H]2O[C@H](COP(=O)([O-])OP(=O)([O-])[O-])[C@@H](O)[C@H]2O)C(=O)N1
- 3-O-beta-D-glucoside digitoxigenin (MNXM1371154; seedM:cpd22705), C29H44O9, charge 0, SMILES C[C@]12CC[C@H](O[C@@H]3O[C@H](CO)[C@@H](O)[C@H](O)[C@H]3O)C[C@H]1CC[C@@H]1[C@@H]2CC[C@]2(C)[C@H](C3=CC(=O)OC3)CC[C@]12O
- H(+) (MNXM1; mnx:PROTON), H, charge 1, SMILES [H+]
- UDP-alpha-D-glucose (MNXM1364019; chebi:58885), C15H22N2O17P2, charge -2, SMILES O=C1C=CN([C@@H]2O[C@H](COP(=O)([O-])OP(=O)([O-])O[C@H]3O[C@H](CO)[C@@H](O)[C@H](O)[C@H]3O)[C@@H](O)[C@H]2O)C(=O)N1
- digitoxigenin (MNXM50693; chebi:42219), C23H34O4, charge 0, SMILES C[C@]12CC[C@H](O)C[C@H]1CC[C@@H]1[C@@H]2CC[C@]2(C)[C@@H](C3=CC(=O)OC3)CC[C@]12O

The same reaction in each source database:
- ModelSEED: Cerberigenin + UDP-GLUCOSE = UDP + 3-O-beta-D-glucoside digitoxigenin
- ModelSEED: UDP-glucose + Cerberigenin = UDP + 3-O-beta-D-glucoside digitoxigenin

Names: RXN-9821.c; RXN-9821.c.metaexp.CPD-12575

Source identifiers: ModelSEED rxn25860, ModelSEED rxn37431
MetaNetX MNXR197680
